CYCS (Homo sapiens): relations recorded in Comparative Toxicogenomics Database
Gene-to-gene relations here were derived automatically, often by joining two papers through a shared chemical. They need not mean that one gene acts on the other.

CYCS changes the state of CASP3 [PMID 9390557, 9922454, 10206961, 12011067, 15573119, 20638373 and 1 more]; CASP9 [PMID 9390557, 10940292, 12097334]; PTK2 [PMID 20638373, 22951949, 23416140].
CYCS has its expression controlled by BLVRA [PMID 15741166]; ESR1 [PMID 18354059]; FGF2 [PMID 37664457]; IFNG [PMID 31596606]; INS [PMID 31596606]; MIR182 [PMID 34560092]; NFE2L2 [PMID 22736252]; NOG [PMID 27188386]; PRKN [PMID 24582596]; TGFB1 [PMID 35142421]; THRA [PMID 32223187]; TRAP1 [PMID 33465424].
CYCS has its state changed by ABCB1 [PMID 15112361, 15861398, 15917298, 18359480, 23300809]; ABCC1 [PMID 12018890, 15665116, 18359480, 18412143, 23052202]; ABCC10 [PMID 10516758, 19841739]; ABCC2 [PMID 10222263, 10356289, 10358093, 29681089]; ABCG2 [PMID 15917298, 19232821, 23300809]; ACHE [PMID 19292871, 30080993]; AGT [PMID 10222263, 10356289, 10358093, 29084084]; AKR1B1 [PMID 15917298, 23300809, 37257577]; AKR1C3 [PMID 20525898, 21910479]; AKR7A2 [PMID 20525898, 21910479]; ALB [PMID 11961005, 20525898]; ALOX5 [PMID 10698703, 20525898]; AOC3 [PMID 16081681, 20525898]; APP [PMID 12192006, 20525898, 24276282]; AQP7 [PMID 11972053, 17553788]; AQP9 [PMID 11972053, 15336539, 15665116, 16968895, 17553788, 18359480 and 5 more]; AS3MT [PMID 17553788, 28537708]; ATP7A [PMID 20525898, 29058724]; BAK1 [PMID 12660240, 12941691]; BAX [PMID 9873064, 10809769, 12376548, 12660240, 12941691, 16200196]; BBC3 [PMID 17368424]; BCHE [PMID 19292871, 30080993]; BCL2 [PMID 9873064, 15735709, 17200714, 21160028]; BCL2L11 [PMID 17200714, 22245142]; BDNF [PMID 10222263, 10356289, 10358093, 17172126].
CYCS has its state changed by BID [PMID 9873064, 10809769, 12376548]; CASP9; CAT [PMID 7491977, 9825118, 11297530, 11641398, 18930813, 19231354 and 7 more]; CAV1 [PMID 10222263, 10356289, 10358093, 18296501]; CD28 [PMID 10222263, 10356289, 10358093, 14607919]; CES1 [PMID 18499340, 21771726]; CES2 [PMID 8930175, 19292871]; CPD [PMID 10222263, 10356289, 10358093, 21688280]; CPS1 [PMID 10222263, 10356289, 10358093, 14718356]; CSF1 [PMID 8193360, 10222263, 10356289, 10358093]; CSF1R [PMID 7884313, 10222263, 10356289, 10358093]; CSF2 [PMID 8193360, 10222263, 10356289, 10358093, 20525898, 37871686]; CSF3 [PMID 15665116, 18359480, 18412143, 22940758]; CTSL [PMID 17553788, 23968587]; CYP1A1 [PMID 20525898, 25061110]; CYP1A2 [PMID 20525898, 25061110]; CYP2A6 [PMID 11701223]; CYP2C9 [PMID 20525898, 25061110]; CYP2D6 [PMID 15625333, 16595712, 19292871, 20525898, 21241245, 25061110]; CYP2E1 [PMID 10222263, 10356289, 10358093, 18845238, 20525898, 25061110]; CYP3A4 [PMID 18191430, 20525898, 24246759, 25061110]; CYP4A11 [PMID 20525898, 25061110]; DCXR [PMID 20525898, 28595002]; DDAH2 [PMID 10222263, 10356289, 10358093, 32135237]; DDIT3 [PMID 21067863].
CYCS has its state changed by DNM1L [PMID 21160028]; EDN1 [PMID 10222263, 10356289, 10358093, 11187978]; ESR1 [PMID 10222263, 10356289, 10358093, 18296501]; F2 [PMID 8408661, 10222263, 10356289, 10358093, 22244921]; GCLM [PMID 10222263, 10356289, 10358093, 12975258]; GPX1 [PMID 8824885, 20525898]; GSTO1 [PMID 16930657, 17553788]; GSTP1 [PMID 18191430, 24246759]; HLA-DRB1 [PMID 10222263, 10356289, 10358093, 17075829]; HMOX1 [PMID 10222263, 10356289, 10358093, 20888885]; HTN3 [PMID 18975018, 20525898]; IAPP [PMID 20525898, 23793354]; IFNG [PMID 10205001, 10222263, 10356289, 10358093, 11161985, 11520904 and 15 more]; IGF1 [PMID 20525898, 22843358]; IL13 [PMID 20525898, 24518246]; IL1A [PMID 10222263, 10356289, 10358093, 16968468]; IL1B [PMID 7519435, 8903404, 8982730, 9312173, 9576743, 9698594 and 26 more]; IL4 [PMID 10222263, 10356289, 10358093, 12115740]; IL5 [PMID 10222263, 10356289, 10358093, 18206661]; INS [PMID 10222263, 10356289, 10358093, 16373398, 20525898, 22031853 and 2 more]; KNG1 [PMID 10222263, 10356289, 10358093, 10535458, 12672649]; LEP [PMID 9312173, 10222263, 10356289, 10358093]; MFN1 [PMID 21160028]; MFN2 [PMID 21160028]; MPO [PMID 20939553, 21745461].
CYCS has its state changed by MUC1 [PMID 17317842, 30041514]; NOS1 [PMID 10206825, 10222263, 10356289, 10358093, 10956627, 17098364 and 1 more]; NOS2 [PMID 8975779, 9288130, 9706149, 9743513, 10188978, 10222263 and 62 more]; NOS3 [PMID 10222263, 10356289, 10358093, 10956627, 11740345, 12677255 and 14 more]; NOX5 [PMID 10222263, 10356289, 10358093, 18556569]; NQO1 [PMID 9343371, 10222263, 10356289, 10358093, 15044633, 17490654 and 1 more]; PIK3C3 [PMID 20525898]; PIK3CA [PMID 10222263, 10356289, 10358093, 25601987]; PNP [PMID 12928150, 17553788, 19248796]; POR [PMID 20525898, 20561902, 21215309, 25061110, 27558805, 29058724]; PPARG [PMID 10222263, 10356289, 10358093, 16527820]; PRDX1 [PMID 20525898]; PRKAA1 [PMID 10222263, 10356289, 10358093, 20580385]; PRKCD [PMID 20525898, 25523949]; PRL [PMID 10222263, 10356289, 10358093, 21688280]; PRNP [PMID 17112476, 20525898]; PTGS2 [PMID 10222263, 10356289, 10358093, 21300668]; SIRT6 [PMID 20525898, 36356655]; SLC16A1 [PMID 15781658, 19023563]; SLC22A1 [PMID 18359480, 24947867]; SLC22A4 [PMID 15917298, 23300809, 37453608]; SLC22A5 [PMID 15917298, 23300809, 37453608]; SLC29A4 [PMID 15917298, 23300809, 37453608]; SLC2A1 [PMID 15665116, 17064664, 18359480, 18412143]; SLC45A4 [PMID 20525898, 29058724].
CYCS has its state changed by SLC7A7 [PMID 10222263, 10356289, 10358093, 11544277]; SLC9A1 [PMID 15917298, 23300809]; SLCO1A2 [PMID 18359480, 24947867]; SLCO1B1 [PMID 16479312, 17553788, 18359480, 24947867]; SLCO1B3 [PMID 18359480, 24947867]; SLCO2A1 [PMID 18359480, 24947867]; SLCO2B1 [PMID 18359480, 24947867]; SLCO5A1 [PMID 18359480, 24947867]; SNCA [PMID 20525898]; SOD1 [PMID 8824885, 10222263, 10356289, 10358093, 12489993, 20525898]; SOD2 [PMID 10222263, 10356289, 10358093, 10464329, 11297530, 11929863 and 12 more]; SRC [PMID 10222263, 10356289, 10358093, 18296501]; TNF [PMID 7534305, 9374527, 10222263, 10356289, 10358093, 10802230 and 15 more]; TNFSF10 [PMID 20097879, 21771726]; TP53 [PMID 20856197]; VEGFA [PMID 20525898, 31162603]; XDH [PMID 10222263, 10356289, 10358093, 20888885].
CYCS is affected by (+)-catechin [PMID 20206613]; (-)-epigallocatechin 3-gallate [PMID 15657356, 15705601]; (S)-naringenin [PMID 27838343]; (Z)-3-butylidenephthalide [PMID 23770345]; (Z)-ligustilide [PMID 31765699]; 1,1,1-Trichloro-2-(o-chlorophenyl)-2-(p-chlorophenyl)ethane [PMID 35122929]; 1,2,5,6,9,10-hexabromocyclododecane [PMID 31200309]; 1,2-dichloroethane [PMID 34560092]; 17beta-estradiol [PMID 15994367, 16924424, 18354059, 20211987, 31614463, 36460128]; 2,2',4,4',5,5'-hexachlorobiphenyl [PMID 19022289, 19576244]; 2,2',4,4'-Tetrabromodiphenyl ether [PMID 19022289, 19576244]; 2,3,7,8-tetrachlorodibenzodioxine [PMID 11007951, 21354282, 28213091, 32109520]; 2-(2-amino-3-methoxyphenyl)chromen-4-one [PMID 35142421]; 2-pyridylethylamine [PMID 17327230]; 2-tert-butylhydroquinone [PMID 31423616, 35123993]; 3,3',5,5'-tetrabromobisphenol A [PMID 30951941]; 3,3',5,5'-tetraiodothyroacetic acid [PMID 35151786]; 3,3',5-triiodo-L-thyronine [PMID 32223187]; 3,3'-diindolylmethane [PMID 16051428]; 3-chloropropane-1,2-diol [PMID 28070108]; 3-isobutyl-1-methyl-7H-xanthine [PMID 31596606]; 3-methyladenine [PMID 20929985]; 4-phenylbutyric acid [PMID 29306025, 37741534]; 5-aza-2'-deoxycytidine [PMID 21771726, 23300844]; 5-methyl-4-oxido-2-pyrazin-4-iumcarboxylic acid [PMID 25352640].
CYCS is affected by 6-formylpterin [PMID 16019850]; 7,8-diacetoxy-4-methylcoumarin [PMID 19061872]; 8-Br-cAMP [PMID 22079614]; Aloe emodin [PMID 19928967]; Antrocin [PMID 21158420]; Arsenic [PMID 25304211]; Arsenic Trioxide [PMID 15665116, 18359480, 18412143, 19428345, 22521957, 27430728 and 5 more]; Aspidin [PMID 23628508]; Bavachinin [PMID 37358659]; Bisphenol B [PMID 34186270]; Butylparaben [PMID 29319206]; CARBENOXOLONE [PMID 23678415]; CH-223191 [PMID 35123993]; Chitosamine [PMID 15972124, 22020377]; Cinobufotalin [PMID 22898211]; Copper [PMID 17327230, 18671963, 20931265, 22951949, 24708542, 30911355]; Dehydroascorbate [PMID 20166893]; Dehydroascorbic Acid [PMID 20166893]; Delta(9)-tetrahydrocannabinol [PMID 32103029]; Docetaxel [PMID 17317842]; EC 3.4.21.4 (trypsin) inhibitor [PMID 19481592]; Echinocystic acid [PMID 15863893]; FR900359 [PMID 37730182]; Flavonoids analog [PMID 23063593]; GW 9662 [PMID 22108328].
CYCS is affected by Glucosamine [PMID 15972124, 22020377]; Glucose [PMID 31115753, 33962019]; Glyphosate [PMID 32800223]; Grifolin [PMID 15949805]; JBIR-99 [PMID 31433962]; L-ascorbic acid [PMID 23711929]; LY 364947 [PMID 35142421]; LY294002 [PMID 15665116, 15942663, 20097879, 34612572]; Longikaurin A [PMID 28801140]; Manganese; N-acetyl-L-cysteine [PMID 19536524, 19954742, 21221209, 23711929, 35123993, 35396826 and 1 more]; N-formyl-L-methionyl-L-leucyl-L-phenylalanine [PMID 20130848]; N-methyl-4-phenylpyridinium [PMID 15985439, 19466539, 26300475]; NADP [PMID 22387748]; Nicotine [PMID 11701223, 15985439]; Niflumic acid [PMID 21067863]; Nutlin-3 [PMID 20850924]; PD 168393 [PMID 16413505]; Pachymic acid [PMID 35524978]; Pentoxifylline [PMID 18851957, 20804743]; Polystyrenes [PMID 37084995]; Resveratrol [PMID 11577002, 14749477, 15827328, 16095586, 16617056, 17116725 and 15 more]; Rosiglitazone [PMID 31596606]; SB 203580 [PMID 22644961, 30653946]; Selenium [PMID 27920530, 34612572].
CYCS is affected by Silver [PMID 23792645]; Suillin [PMID 19616521]; T-2 toxin [PMID 19541794]; Tomentosin [PMID 35988885]; Trolox [PMID 23711929]; U0126 [PMID 16972261, 17317842, 30653946]; Vitamin E [PMID 15566391, 16054126]; Xanthorrhizol [PMID 34664399]; acrolein [PMID 19596284, 32845096]; aflatoxin B1 [PMID 27153756]; all-trans-retinoic acid [PMID 16826196]; alpha-mangostin [PMID 24480042]; alpinumisoflavone [PMID 23850732]; alvocidib [PMID 12170773, 12517783, 15634644]; amiloride [PMID 15607733]; anastrozole [PMID 24161488]; anthra[1,9-cd]pyrazol-6(2H)-one [PMID 16972261, 17317842, 19954742, 30653946]; apigenin [PMID 15486995, 24070738]; apocynin [PMID 36988283]; arachidonic acid [PMID 19720122]; aristolochic acid A [PMID 33212167]; arsenite(3-) [PMID 17553788, 22387748]; atorvastatin [PMID 31423616]; atrazine [PMID 22378314, 27114639]; azadirachtin A [PMID 20429769].
CYCS is affected by azide [PMID 21160028]; azoxystrobin [PMID 33512557]; bafilomycin A1 [PMID 12813466]; benzo[a]pyrene [PMID 16041517]; berberine [PMID 16505103, 36070022]; betulinic acid [PMID 23000516]; bexarotene [PMID 17178900]; bis(2-chloroethyl) sulfide [PMID 19748996]; bisphenol A [PMID 24105817, 25181051, 29275510, 30245210, 30816183, 30903817 and 5 more]; bisphenol F [PMID 34186270]; bortezomib [PMID 12893773, 16024631, 20850924]; bruceine D [PMID 34900531]; bufalin [PMID 23091618, 27444971]; buserelin [PMID 15965100]; cadmium atom [PMID 16624402, 19442655, 33559965]; cadmium dichloride [PMID 21908765, 24291162, 28422390, 37451666]; cafestol [PMID 21334318]; caffeine [PMID 19028473]; cajanol [PMID 20638373]; camptothecin [PMID 15665116, 19481069]; cannabidiol [PMID 27932991, 30096889, 31349651, 36988283]; carbamazepine [PMID 24752500]; casticin [PMID 27862857, 29098808]; celecoxib [PMID 17368424, 17952603]; ceritinib [PMID 35803438].
CYCS is affected by chelator [PMID 30911355]; chlorpyrifos [PMID 23416140, 32800223]; chrysazin [PMID 21126053]; ciglitazone [PMID 21067863]; cinnamaldehyde [PMID 15566391]; cisplatin [PMID 16009487, 16013042, 16316343, 18172885, 19578154, 21527773 and 5 more]; clionasterol [PMID 14612938]; cobalt dichloride [PMID 19376846]; coumarin [PMID 32578917]; curcumin [PMID 19235267, 27430728, 33617879]; cycloheximide [PMID 11007951]; cyclosporin A [PMID 15985439, 25562108, 27989131]; cypermethrin [PMID 35876585, 36063984]; daunorubicin [PMID 27780733]; deguelin [PMID 33512557]; delphinidin [PMID 33955636]; deltamethrin [PMID 32800223]; deoxynivalenol [PMID 22269384, 22846391, 35307453]; desferrioxamine B [PMID 33962019]; dexamethasone [PMID 16166312, 31596606]; diallyl trisulfide [PMID 23412769, 31115753]; diazinon [PMID 27920530]; diclofenac [PMID 18191430, 24752500]; dicrotophos [PMID 28302478]; diethyldithiocarbamic acid [PMID 22951949].
CYCS is affected by diethylstilbestrol [PMID 16924424]; digitoxin [PMID 22037315]; dioscin [PMID 33359023]; dioxygen [PMID 26516004, 34900531]; docosahexaenoic acid [PMID 23523905, 28807874]; dorsomorphin [PMID 27188386]; doxorubicin [PMID 15917298, 16001973, 16687611, 16705698, 16749863, 16868541 and 9 more]; endosulfan [PMID 36513242]; entinostat [PMID 15059916]; equol [PMID 18973749]; eriodictyol [PMID 37020356]; esculetin [PMID 16051289, 19428345]; etoposide [PMID 10759716, 21745461]; fenofibrate [PMID 32730863]; fipronil [PMID 21296133]; flavanone [PMID 22056764]; formaldehyde [PMID 20655997]; fraxetin [PMID 15996779]; fructose [PMID 32730863]; fulvestrant [PMID 16924424, 20211987]; fumonisin B1 [PMID 31891755]; gallic acid [PMID 22245431]; garcinol [PMID 16052481]; gefitinib [PMID 23523951]; genistein [PMID 16924424].
CYCS is affected by hesperetin [PMID 22142698]; hexadecanoic acid [PMID 32730863]; hydrazone [PMID 22056764]; hydrogen peroxide [PMID 20525898, 21621595, 22269385, 25242411]; hydroquinone [PMID 15777082, 15816534, 35123993]; hydroxychloroquine [PMID 12813466]; hyperforin [PMID 30481499]; indole-3-methanol [PMID 16082211]; indometacin [PMID 11005569]; iron molecular entity [PMID 28483490]; isatin [PMID 17327230]; ivermectin [PMID 32959892]; kaempferol [PMID 19028473]; lead(0) [PMID 35300571]; letrozole [PMID 24161488]; leuprolide [PMID 15965100]; lificiguat [PMID 19481069]; linoleic acid [PMID 27016407]; lipopolysaccharide [PMID 20166893]; magnesium oxide [PMID 27920530]; mancozeb [PMID 27016407]; manganese(II) chloride; melatonin [PMID 19552762, 33962019]; methadone [PMID 20691259]; methotrexate [PMID 17400583].
CYCS is affected by methyl 4alpha-methylergost-8,24(28)-diene-3,11-dion-26-oate [PMID 20557081]; methylisothiazolinone [PMID 29110394]; methylmercury compound [PMID 35396826]; metiram [PMID 32800223]; mifepristone [PMID 22736252]; mitomycin C [PMID 10960761, 16186332]; morphine [PMID 17542780, 19292871]; mycophenolic acid [PMID 16505121]; myricetin [PMID 15748703]; naphthoquinone [PMID 23811387]; naringin [PMID 28422390]; navitoclax [PMID 21652541]; nickel sulfate [PMID 34612572]; niclosamide [PMID 26703449]; nimesulide [PMID 21745461]; nitric oxide [PMID 10222263, 10356289, 10358093, 16024610]; nitrogen oxide [PMID 16041517]; ochratoxin A [PMID 20549612, 33465424]; olaparib [PMID 35396826]; oleanolic acid [PMID 33465424]; oleic acid [PMID 24161488, 27016407]; ozone [PMID 32845096]; paclitaxel [PMID 10516758, 14749477, 15728126, 15907983, 16051289, 16413505 and 2 more]; paracetamol [PMID 25704631, 33387578]; paraquat [PMID 20929985, 22736252, 26649146].
CYCS is affected by pefloxacin [PMID 29275239]; perfluorooctane-1-sulfonic acid [PMID 34006824, 36988283]; perfluorooctanoic acid [PMID 35123991, 37044272]; perifosine [PMID 15781658]; phenethyl isothiocyanate [PMID 16054126]; phorbol 13-acetate 12-myristate [PMID 15748703]; phosphate [PMID 23308213]; phytosphingosine [PMID 36334778]; piperine [PMID 28341137]; poly(amido amine) [PMID 19643170]; procyanidin B2 [PMID 21505870]; pterostilbene [PMID 22450950, 22572619, 26443543]; pyrethrins [PMID 35321623]; pyrogallol [PMID 19000662]; pyrrolidine dithiocarbamate [PMID 18671963]; quercetin [PMID 16059641, 18359480, 21632981, 23711929, 25289772, 30152185 and 3 more]; quercetin 3-O-beta-D-galactopyranoside [PMID 18552516]; rocaglamide [PMID 31433962]; rottlerin [PMID 15917298]; safrole [PMID 21591240]; salubrinal [PMID 20929985]; seliciclib [PMID 16140939, 16275999]; silicon dioxide [PMID 32223187]; silver molecular entity [PMID 21182908, 29306025]; sodium arsenite [PMID 15741166, 17681577, 19536524, 19672740, 23219847, 35142421].
CYCS is affected by sorafenib [PMID 16007148]; staurosporine [PMID 19552762]; surfactin peptide [PMID 19954742]; tamoxifen [PMID 16924424, 19400957, 20211987, 32530119]; tebufenpyrad [PMID 33512557]; tert-butyl hydroperoxide [PMID 18552516]; tetrachloroethene [PMID 12160929]; thalidomide [PMID 15982930]; thapsigargin [PMID 20130848, 22378314]; thiosemicarbazone [PMID 20931265]; thymoquinone [PMID 31433961]; tipifarnib [PMID 15728126]; titanium dioxide [PMID 20362650, 20381595, 30098274]; torcetrapib [PMID 23228038]; trichostatin A [PMID 15781658]; triclosan [PMID 30510588]; trimethylenediamine [PMID 17327230]; troglitazone [PMID 12680223, 20860658, 22108328]; tunicamycin [PMID 17553788, 22378314, 29453283]; ursolic acid [PMID 16012738, 20630652]; valproic acid [PMID 21771726, 23179753, 25192806, 25979313, 26272509, 27188386 and 1 more]; vorinostat [PMID 12893773, 15781658, 21652541]; xylitol [PMID 32275922]; zearalenone [PMID 19541794]; zinc pyrithione [PMID 21557991].
CYCS is affected by ziram [PMID 20842346, 22159898]; zoledronic acid [PMID 35587103].
CYCS is in a complex with APAF1 [PMID 10692394, 11406413, 14681455, 14744432, 16200196, 16271896 and 3 more]; CASP9 [PMID 10692394, 11406413, 14681455, 14744432, 16200196, 17377525 and 2 more]; HSPB1.